Reaction catalysed:
- formate + acetyl-CoA = pyruvate + CoA
Rhea reactions: formate + acetyl-CoA = pyruvate + CoA (RHEA:11844)
Pathways recorded on its proteins:
- Fermentation; pyruvate fermentation; formate from pyruvate (17)
- Amino-acid degradation; L-threonine degradation via propanoate pathway; propanoate from L-threonine (1)

Swiss-Prot proteins (19 in 18 organisms):
- Chlamydomonas reinhardtii (Chlamydomonas smithii): PFL (P37836)
- Clostridium pasteurianum: pfl (Q46266)
- Escherichia coli (strain K12): pflB (P09373), tdcE (P42632)
- Haemophilus influenzae (strain ATCC 51907 / DSM 11121 / KW20 / Rd): pflB (P43753)
- Lactococcus lactis subsp. cremoris (strain MG1363): pfl (O32799)
- Lactococcus lactis subsp. lactis (strain IL1403) (Streptococcus lactis): pfl (O32797)
- Staphylococcus aureus (strain COL): pflB (Q5HJF4)
- Staphylococcus aureus (strain MRSA252): pflB (Q6GK90)
- Staphylococcus aureus (strain MSSA476): pflB (Q6GCQ0)
- Staphylococcus aureus (strain MW2): pflB (Q7A1W9)
- Staphylococcus aureus (strain Mu50 / ATCC 700699): pflB (Q99WZ7)
- Staphylococcus aureus (strain N315): pflB (Q7A7X6)
- Staphylococcus aureus (strain NCTC 8325 / PS 47): pflB (Q2G1D8)
- Staphylococcus aureus (strain USA300): pflB (Q2FK44)
- Staphylococcus aureus (strain bovine RF122 / ET3-1): pflB (Q2YV53)
- Staphylococcus epidermidis (strain ATCC 12228 / FDA PCI 1200): pflB (Q8CTX6)
- Staphylococcus epidermidis (strain ATCC 35984 / DSM 28319 / BCRC 17069 / CCUG 31568 / BM 3577 / RP62A): pflB (Q5HKH9)
- Streptococcus mutans serotype c (strain ATCC 700610 / UA159): pfl (Q59934)

This is EC 2.3.1.54, formate C-acetyltransferase.
Other names: pyruvate formate-lyase
Class: Transferases (EC 2.-.-.-) > Acyltransferases (EC 2.3.-.-) > Transferring groups other than amino-acyl groups (EC 2.3.1.-)
